Pathway: Secondary metabolite biosynthesis
Organism: Trichophyton rubrum (strain ATCC MYA-4607 / CBS 118892) (Athlete's foot fungus)

Class: Secondary metabolite biosynthesis

Member: Non-reducing polyketide synthase nscA, gene nscA, UniProt F2T0M0, EC 2.3.1.-
  Cofactors: pantetheine 4'-phosphate
  Function: Non-reducing polyketide synthase; part of the gene cluster that mediates the biosynthesis of neosartoricin B, a prenylated anthracenone that probably exhibits T-cell antiproliferative activity, suggestive of a physiological role as an immunosuppressive agent (PubMed:23758576). The non-reducing polyketide synthase nscA probably synthesizes and cyclizes the decaketide backbone (By similarity). The hydrolase nscB then mediates the product release through hydrolysis followed by spontaneous decarboxylation (By similarity). The prenyltransferase nscD catalyzes the addition of the dimethylallyl group to the aromatic C5 (By similarity). The FAD-dependent monooxygenase nscC is then responsible for the stereospecific hydroxylation at C2 (By similarity). Neosartoricin B can be converted into two additional compounds neosartoricins C and D (By similarity). Neosartoricin C is a spirocyclic compound that is cyclized through the attack of C3 hydroxyl on C14, followed by dehydration (By similarity). On the other hand, neosartoricin D is a further cyclized compound in which attack of C2 on C14 in neosartoricin C results in the formation of the acetal-containing dioxabicyclo-octanone ring (By similarity). Both of these compounds are novel and possibly represent related metabolites of the gene cluster (By similarity).
  Evidence for the pathway: curator inference (PMID:23758576)
Member: Lactamase-like protein nscB, gene nscB, UniProt F2T0M3, EC 3.1.-.-
  Cofactors: Zn(2+)
  Function: Lactamase-like protein; part of the gene cluster that mediates the biosynthesis of neosartoricin B, a prenylated anthracenone that probably exhibits T-cell antiproliferative activity, suggestive of a physiological role as an immunosuppressive agent (PubMed:23758576). The non-reducing polyketide synthase nscA probably synthesizes and cyclizes the decaketide backbone (By similarity). The hydrolase nscB then mediates the product release through hydrolysis followed by spontaneous decarboxylation (By similarity). The prenyltransferase nscD catalyzes the addition of the dimethylallyl group to the aromatic C5 (By similarity). The FAD-dependent monooxygenase nscC is then responsible for the stereospecific hydroxylation at C2 (By similarity). Neosartoricin B can be converted into two additional compounds neosartoricins C and D (By similarity). Neosartoricin C is a spirocyclic compound that is cyclized through the attack of C3 hydroxyl on C14, followed by dehydration (By similarity). On the other hand, neosartoricin D is a further cyclized compound in which attack of C2 on C14 in neosartoricin C results in the formation of the acetal-containing dioxabicyclo-octanone ring (By similarity). Both of these compounds are novel and possibly represent related metabolites of the gene cluster (By similarity).
  Evidence for the pathway: curator inference (PMID:23758576)
Member: FAD-dependent monooxygenase nscC, gene nscC, UniProt F2T0M2, EC 1.-.-.-
  Cofactors: FAD
  Function: FAD-dependent monooxygenase; part of the gene cluster that mediates the biosynthesis of neosartoricin B, a prenylated anthracenone that probably exhibits T-cell antiproliferative activity, suggestive of a physiological role as an immunosuppressive agent (PubMed:23758576). The non-reducing polyketide synthase nscA probably synthesizes and cyclizes the decaketide backbone (By similarity). The hydrolase nscB then mediates the product release through hydrolysis followed by spontaneous decarboxylation (By similarity). The prenyltransferase nscD catalyzes the addition of the dimethylallyl group to the aromatic C5 (By similarity). The FAD-dependent monooxygenase nscC is then responsible for the stereospecific hydroxylation at C2 (By similarity). Neosartoricin B can be converted into two additional compounds neosartoricins C and D (By similarity). Neosartoricin C is a spirocyclic compound that is cyclized through the attack of C3 hydroxyl on C14, followed by dehydration (By similarity). On the other hand, neosartoricin D is a further cyclized compound in which attack of C2 on C14 in neosartoricin C results in the formation of the acetal-containing dioxabicyclo-octanone ring (By similarity). Both of these compounds are novel and possibly represent related metabolites of the gene cluster (By similarity).
  Evidence for the pathway: curator inference (PMID:23758576)
Member: Prenyltransferase nscD, gene nscD, UniProt F2T0M1, EC 2.5.1.-
  Function: Prenyltransferase; part of the gene cluster that mediates the biosynthesis of neosartoricin B, a prenylated anthracenone that probably exhibits T-cell antiproliferative activity, suggestive of a physiological role as an immunosuppressive agent (PubMed:23758576). The non-reducing polyketide synthase nscA probably synthesizes and cyclizes the decaketide backbone (By similarity). The hydrolase nscB then mediates the product release through hydrolysis followed by spontaneous decarboxylation (By similarity). The prenyltransferase nscD catalyzes the addition of the dimethylallyl group to the aromatic C5 (By similarity). The FAD-dependent monooxygenase nscC is then responsible for the stereospecific hydroxylation at C2 (By similarity). Neosartoricin B can be converted into two additional compounds neosartoricins C and D (By similarity). Neosartoricin C is a spirocyclic compound that is cyclized through the attack of C3 hydroxyl on C14, followed by dehydration (By similarity). On the other hand, neosartoricin D is a further cyclized compound in which attack of C2 on C14 in neosartoricin C results in the formation of the acetal-containing dioxabicyclo-octanone ring (By similarity). Both of these compounds are novel and possibly represent related metabolites of the gene cluster (By similarity).
  Evidence for the pathway: curator inference (PMID:23758576)
